Sodium voltage-gated channel alpha subunits
Organism: Homo sapiens
Source: HGNC, mainclass

Members (9):
- SCN10A, SCN11A, SCN1A, SCN2A, SCN3A, SCN4A, SCN5A, SCN8A, SCN9A